L-cysteine biosynthesis (from L-homocysteine) (Dmel)
Organism: Drosophila melanogaster
Type: Gene Ontology causal activity model
BP GO term under review

Activities:
1. cystathionine beta-synthase activity, enabled by Cbs [direct assay: PMID 21930912]
   L-homocysteine zwitterion + L-serine zwitterion => L-cystathionine dizwitterion [PMID 21930912]
   occurs in: cytosol
   part of: L-cysteine biosynthetic process [PMID 35175796]

2. cystathionine gamma-lyase activity, enabled by Cth [sequence similarity: GO_REF:0000024]
   L-cystathionine dizwitterion => L-cysteine zwitterion [GO_REF:0000024]
   occurs in: cytosol
   part of: L-cysteine biosynthetic process

Gene products: Cbs, Cth